Possible Homo sapiens genes, matched automatically to the figure's text: APP, NCSTN, IDE, LPL, APOE, BAD, CASP3, CASP9, CASP8, FADD, BID, SNCA, CASP12, TNF, GSK3B, CASP7

Caption: MiR-15a in the AD pathway. The AD pathway from KEGG. (Online version in colour.)
Paper: Constructing and characterizing a bioactive small molecule and microRNA association network for Alzheimer's disease. Fanlin Meng, et al. J R Soc Interface. 2014 Mar 6;11(92):20131057. PMC3899875, F5
Pathway figure: MiR-15a in the AD pathway
